Reaction: diphosphate (MNXM11) + dUMP (MNXM234) = dUTP (MNXM452)
Not balanced or not checked.

The same reaction in each source database:
- ModelSEED: dUTP = PPi + dUMP

Names: DUTP-PYROP-RXN; reac_312

Source identifiers: ModelSEED rxn30663
MetaNetX MNXR179330
